# Peptidase T (gene PEPT, UniProt Q1JCH7, HMDBP14585); also called Aminotripeptidase, Tripeptide aminopeptidase, Tripeptidase

Organism: Streptococcus pyogenes MGAS2096
EC: 3.4.11.4
Specific function: Cleaves the N-terminal amino acid of tripeptides.
Domains: Peptidase_M20 (PF01546), M20_dimer (PF07687)

## Associated metabolites
Tripeptide

## Gene Ontology
Biological process: peptide catabolic process
Cellular component: cytoplasm
Molecular function: metallopeptidase activity; zinc ion binding; tripeptide aminopeptidase activity

## References
PMID 16636287